MNXR161002: Phospholipase A2 (18:1(9Z)/16:1(9Z)) (phosphatidylethanolamine)

Reaction: Phosphatidylethanolamine(18:1(9Z)/16:1(9Z)) + H2O = (9Z)-hexadecenoate + 1-Oleoylglycerophosphoethanolamine (Delta 9)
Not balanced or not checked.
Compounds:
- Phosphatidylethanolamine(18:1(9Z)/16:1(9Z)) (MNXM1093877; biggM:pe1819Z1619Z)
- H2O (WATER; mnx:WATER), H2O, charge 0, SMILES [H]O[H]
- (9Z)-hexadecenoate (MNXM1107900; chebi:32372), C16H29O2, charge -1, SMILES CCCCCC/C=C\CCCCCCCC(=O)[O-]
- 1-Oleoylglycerophosphoethanolamine (Delta 9) (MNXM9584; biggM:peole_hs), C23H46NO7P, charge 0, SMILES CCCCCCCC/C=C/CCCCCCCC(=O)OCC(O)COP(=O)(O)OCCN

The same reaction in each source database:
- BiGG PLA2PE_OLE_HDE_c (Phospholipase A2 (18:1(9Z)/16:1(9Z)) (phosphatidylethanolamine)): H+ + Hexadecenoate (n-C16:1) + 1-Acyl-sn-glycero-3-phosphoethanolamine (n-C18:1) = H2O H2O + Phosphatidylethanolamine(18:1(9Z)/16:1(9Z))
